A KEGG ortholog group

Functional classification
KEGG Orthology (KO) > Brite Hierarchies > Protein families: genetic information processing > DNA repair and recombination proteins
KEGG Orthology (KO) > Brite Hierarchies > Protein families: signaling and cellular processes > Prokaryotic defense system
DNA repair and recombination proteins > Prokaryotic type > DSBR (double strand breaks repair) > HR (homologous recombination) > Other HR factor
Prokaryotic defense system > CRISPR-Cas system > Universal Cas proteins

The ortholog described above: CRISP-associated protein Cas1
KEGG ortholog K15342
Symbol: cas1

Genes in model organisms
Escherichia coli K-12 MG1655: cas1
Mycobacterium tuberculosis H37Rv: Rv2817c
Synechocystis sp. PCC 6803: slr7016, slr7071, slr7092

Cross-references
COG: COG1518

References
Babu M et al. A dual function of the CRISPR-Cas system in bacterial antivirus immunity and DNA repair. Mol Microbiol 79:484-502 (2011) doi:10.1111/j.1365-2958.2010.07465.x
